Acetyl-CoA carboxylase 1 (gene ACACA, UniProt Q13085, HMDBP00047, locus 17q21); also called ACC-alpha, Biotin carboxylase, ACC1

Organism: Homo sapiens
EC: 6.4.1.2
Location: Cytoplasm
General function: Involved in acetyl-CoA carboxylase activity
Specific function: Catalyzes the rate-limiting reaction in the biogenesis of long-chain fatty acids. Carries out three functions: biotin carboxyl carrier protein, biotin carboxylase and carboxyltransferase.
Domains: ACC_central (PF08326), Biotin_carb_C (PF02785), Biotin_lipoyl (PF00364), Carboxyl_trans (PF01039), CPSase_L_chain (PF00289), CPSase_L_D2 (PF02786)

Reactions:
reaction R00742 (experimental data)
Adenosine triphosphate + biotin-[carboxyl-carrier-protein] + CO(2) = ADP+Phosphate + carboxy-biotin-[carboxyl-carrier-protein] (experimental data)
Adenosine triphosphate + Holo-[carboxylase] + Hydrogen carbonate = ADP+Phosphate + Carboxybiotin-carboxyl-carrier protein (experimental data; R04385)
Acetyl-CoA+Carboxybiotin-carboxyl-carrier protein = Malonyl-CoA+Holo-[carboxylase] (experimental data; R04386)

Associated metabolites:
Malonyl-CoA; Acetyl-CoA; Manganese; Biotin (PMID 16460018, 16545081, 16636450, 16707089, 17468269); Adenosine triphosphate; ADP; Phosphate; Hydrogen carbonate

Pathways:
Acylcarnitine (13Z,16Z)-Hexacosa-13,16-dienoylcarnitine (SMP0123313); Acylcarnitine (17Z)-Hexacos-17-enoylcarnitine (SMP0123312); Acylcarnitine (2S,3R)-3-Hydroxy-2-methylbutanoylcarnitine (SMP0123317); Acylcarnitine (7Z,9Z,12Z,15Z,18Z,21Z)-tetracosa-7,9,12,15,18,21-hexaenoylcarnitine (SMP0123309); Acylcarnitine 3-Hydroxydecanoylcarnitine (SMP0123308); Acylcarnitine Heptacosanoylcarnitine (SMP0123314); Acylcarnitine Hexacosanoylcarnitine (SMP0123311); Acylcarnitine Nonacosanoylcarnitine (SMP0123316); Acylcarnitine Octacosanoylcarnitine (SMP0123315); Acylcarnitine Pentacosanoylcarnitine (SMP0123310); fatty acid biosynthesis (map00061); Fatty Acid Biosynthesis (SMP00456); Insulin signaling pathway (map04910); Leigh Syndrome (SMP00196); Malonic Aciduria (SMP00198); malonyl-CoA biosynthesis; Malonyl-coa decarboxylase deficiency (SMP00502); Methylmalonic Aciduria Due to Cobalamin-Related Disorders (SMP00201); Primary hyperoxaluria II, PH2 (SMP00558); Propanoate metabolism (map00640); Propanoate metabolism (map00640); Pyruvate Decarboxylase E1 Component Deficiency (PDHE1 Deficiency) (SMP00334); Pyruvate Dehydrogenase Complex Deficiency (SMP00212); Pyruvate kinase deficiency (SMP00559); Pyruvate metabolism (map00620); Pyruvate metabolism (map00620)

Gene Ontology:
Biological process: response to drug; acetyl-CoA metabolic process; energy reserve metabolic process; fatty acid biosynthetic process; lipid homeostasis; long-chain fatty-acyl-CoA biosynthetic process; malonyl-CoA biosynthetic process; multicellular organismal protein metabolic process; positive regulation of cellular metabolic process; protein homotetramerization; response to organic cyclic compound; tissue homeostasis; triglyceride biosynthetic process
Cellular component: cytosol; mitochondrion
Function: binding; catalytic activity; nucleoside binding; purine nucleoside binding; adenyl nucleotide binding; adenyl ribonucleotide binding; atp binding; ligase activity; vitamin binding; biotin binding; ligase activity, forming carbon-carbon bonds; coa carboxylase activity; acetyl-coa carboxylase activity
Molecular function: metal ion binding; ATP binding; acetyl-CoA carboxylase activity; biotin binding; biotin carboxylase activity
Process: metabolic process; cellular metabolic process; organic acid metabolic process; oxoacid metabolic process; carboxylic acid metabolic process; monocarboxylic acid metabolic process; fatty acid metabolic process; fatty acid biosynthetic process

References:
PMID 15489334, PMID 19608861, PMID 18669648, PMID 19690332, PMID 18691976, PMID 19369195, PMID 15302935, PMID 17081983, PMID 18187866, PMID 19413330, PMID 18220336, PMID 7732023, PMID 12810950, PMID 15333468, PMID 14643797, PMID 15607423, PMID 12360400, PMID 16326698, PMID 16698035, PMID 17287340, PMID 6114432, PMID 16959974